Load-driven signaling pathways predicted with ankle loading at 1 h after the last loading
Joint loading-driven bone formation and signaling pathways predicted from genome-wide expression profiles. Ping Zhang, et al. Bone. ;44(5):989-998. PMC2700035, FIG. 6

Load-driven signaling pathways predicted with ankle loading at 1 h after the last loading. In the network diagrams the mRNA levels of the genes in the red boxes were altered by ankle loading. (A) PI3K pathway. (B) ECM-receptor interaction. (C) TGFβ signaling pathway. (D) Wnt signaling pathway.

Candidate Homo sapiens genes, from OCR of the figure and alias matching: SM2, CHAD, CD47, CTNNB1, PROC, GK3, APC, RB1, SMAD4, SMAD7, CER1, SKA1, RHOA, FST
